Negative regulation of (Phosphorylation of cytokine receptor) in JAK STAT pathway ( JAK-STAT pathway and regulation pathway Diagram )
Source: INOH, through Pathway Commons. Organism: Homo sapiens.
Genes (40): CNTFR, CSF2RA, CSF2RB, CSF3R, CXCR1, CXCR2, EPOR, GHR, IFNAR1, IFNAR2, IFNGR1, IFNGR2, IL10RA, IL10RB, IL12RB1, IL12RB2, IL13RA1, IL13RA2, IL15RA, IL17RA, IL18R1, IL1R1, IL1R2, IL1RAP, IL2RA, IL2RB, IL2RG, IL3RA, IL4R, IL5RA, IL6R, IL6ST, IL7R, IL9R, LEPR, LIFR, MPL, OSMR, PRLR, PTPN6
Pathway Commons derived these pairs by rule from the database's reactions. Any PMIDs belong to those reactions, and may not test the pair. Where INOH names a whole class, such as kinases, every member is listed, tested or not.

Binary relations derived from the pathway's reactions:
- PTPN6 changes the state of CSF2RB [PMID 9162089, 14607831]; EPOR [PMID 7889566, 8343951, 14607831, 15705783]; IFNAR1, IFNAR2 [PMID 8232552, 8943354, 10982844, 14607831, 16214811, 18508557 and 1 more]; IFNGR1, IFNGR2 [PMID 8631301, 8943354, 14525967, 14607831].
- PTPN6 controls phosphorylation of CNTFR, CSF2RA, CSF2RB, CSF3R, CXCR1, CXCR2, EPOR, GHR, IFNAR1, IFNAR2, IFNGR1, IFNGR2, IL10RA, IL10RB, IL12RB1, IL12RB2, IL13RA1, IL13RA2, IL15RA, IL17RA, IL18R1, IL1R1, IL1R2, IL1RAP, IL2RA, IL2RB, IL2RG, IL3RA, IL4R, IL5RA, IL6R, IL6ST, IL7R, IL9R, LEPR, LIFR, MPL, OSMR, PRLR [PMID 14607831].